Organism: Homo sapiens
Type: enzyme
Location: Cytoplasm
Specific function: May play an essential role at the early stage of chromosomal DNA replication by coupling the polymerase alpha/primase complex to the cellular replication machinery
Domains: DNA_pol_E_B (PF04042), Pol_alpha_B_N (PF08418)

Associated metabolites:
Dacarbazine (PMID 17139284, 17016423, 3098406)

Gene Ontology:
Component: intracellular membrane-bound organelle; membrane-bound organelle; nucleus; organelle
Function: dna-directed dna polymerase activity; catalytic activity; transferase activity; transferase activity, transferring phosphorus-containing groups; nucleic acid binding; dna binding; binding; nucleotidyltransferase activity
Process: metabolism; physiological process; cellular metabolism; nucleobase, nucleoside, nucleotide and nucleic acid metabolism; dna replication; dna metabolism

References:
PMID 8223465, PMID 1902230

Protein: DNA polymerase subunit alpha B (gene POLA2, UniProt Q14181, HMDBP00963, locus 11q13.1); also called DNA polymerase alpha 70 kDa subunit